Organism: Staphylococcus aureus (strain USA300)

Sub-pathway: S-adenosyl-L-methionine from L-methionine
Step 1 of 1: S-adenosylmethionine synthase, gene metK (SAUSA300_1730), UniProt Q2FFV6, EC 2.5.1.6
  L-methionine + ATP + H2O = S-adenosyl-L-methionine + phosphate + diphosphate [RHEA:21080]
  Cofactors: Mg(2+), K(+)
  Location: Cytoplasm
  Evidence for the pathway: by sequence model

Pathway: S-adenosyl-L-methionine biosynthesis (amino-acid biosynthesis) in Staphylococcus aureus (strain USA300).
